# NGF-p75 complex

Organism: Homo sapiens

## Subunits
Beta-nerve growth factor (NGF, UniProt P01138). Nerve growth factor is important for the development and maintenance of the sympathetic and sensory nervous systems. Extracellular ligand for the NTRK1 and NGFR receptors, activates cellular signaling cascades through those receptor tyrosine kinase to regulate neuronal proliferation, differentiation and survival. Inhibits metalloproteinase dependent proteolysis of platelet glycoprotein VI (PubMed:20164177).
Tumor necrosis factor receptor superfamily member 16 (NGFR, UniProt P08138). Plays a role in the regulation of the translocation of GLUT4 to the cell surface in adipocytes and skeletal muscle cells in response to insulin, probably by regulating RAB31 activity, and thereby contributes to the regulation of insulin-dependent glucose uptake (By similarity). Low affinity receptor which can bind to NGF, BDNF, NT-3, and NT-4. Can mediate cell survival as well as cell death of neural cells. Necessary for the circadian oscillation of the clock genes ARNTL/BMAL1, PER1, PER2 and NR1D1 in the suprachiasmatic nucleus (SCN) of the brain and in liver and of the genes involved in glucose and lipid metabolism in the liver.